MNXR193188: reaction in the MetaNetX namespace

Reaction: (3R)-3,N5-dihydroxy-L-glutamine + NADP(+) + H2O = (3R)-3-hydroxy-L-glutamine + H(+) + O2 + NADPH
Mass and charge balanced.
Compounds:
- (3R)-3,N5-dihydroxy-L-glutamine (MNXM1132361; metacycM:CPD-23413), C5H10N2O5, charge 0, SMILES [NH3+][C@H](C(=O)[O-])[C@H](O)CC(=O)NO
- NADP(+) (MNXM5; chebi:58349), C21H25N7O17P3, charge -3, SMILES NC(=O)C1=CC=C[N+]([C@@H]2O[C@H](COP(=O)([O-])OP(=O)([O-])OC[C@H]3O[C@@H](N4C=NC5=C4N=CN=C5N)[C@H](OP(=O)([O-])[O-])[C@@H]3O)[C@@H](O)[C@H]2O)=C1
- H2O (WATER; mnx:WATER), H2O, charge 0, SMILES [H]O[H]
- (3R)-3-hydroxy-L-glutamine (MNXM1132362; metacycM:CPD-23414), C5H10N2O4, charge 0, SMILES NC(=O)C[C@@H](O)[C@H]([NH3+])C(=O)[O-]
- H(+) (MNXM1; mnx:PROTON), H, charge 1, SMILES [H+]
- O2 (MNXM735438; chebi:15379), O2, charge 0, SMILES O=O
- NADPH (MNXM738702; chebi:57783), C21H26N7O17P3, charge -4, SMILES NC(=O)C1=CN([C@@H]2O[C@H](COP(=O)([O-])OP(=O)([O-])OC[C@H]3O[C@@H](N4C=NC5=C4N=CN=C5N)[C@H](OP(=O)([O-])[O-])[C@@H]3O)[C@@H](O)[C@H]2O)C=CC1
EC numbers: 1.14.13

The same reaction in each source database:
- MetaCyc RXN-21518: (3R)-3-hydroxy-L-glutamine + dioxygen + NADPH + H+ => (3R)-3,N5-dihydroxy-L-glutamine + H2O + NADP+
